Ortholog: mycotoxins biosynthesis cytochrome P450 monooxygenase RoqO
KEGG ortholog K23892
Symbol: ROQO
EC: 1.14.14.-

## Reactions catalysed
- Glandicoline A + [Reduced NADPH---hemoprotein reductase] + Oxygen <=> Glandicoline B + [Oxidized NADPH---hemoprotein reductase] + H2O (R12442)
- Roquefortine L + [Reduced NADPH---hemoprotein reductase] + Oxygen <=> Glandicoline B + [Oxidized NADPH---hemoprotein reductase] + H2O (R12446)
- Roquefortine F + [Reduced NADPH---hemoprotein reductase] + Oxygen <=> Neoxaline + [Oxidized NADPH---hemoprotein reductase] + H2O (R12448)

## Pathways
- Staurosporine biosynthesis (map00404)
- Biosynthesis of secondary metabolites (map01110)

## Cross-references
- COG: COG2124

## References
- Ali H et al. A branched biosynthetic pathway is involved in production of roquefortine and related compounds in Penicillium chrysogenum. PLoS One 8:e65328 (2013) doi:10.1371/journal.pone.0065328
- Ries MI et al. Novel key metabolites reveal further branching of the roquefortine/meleagrin biosynthetic pathway. J Biol Chem 288:37289-95 (2013) doi:10.1074/jbc.M113.512665
